L-cysteine degradation I

Organism: Homo sapiens
Source: HumanCyc (Pathway Commons 12) CYSTEINE-DEG-PWY

Steps in order:

1. L-cysteine + oxygen → 3-sulfinoalanine + H+
Equation: cys + O2 -> 3-sulfinoalanine + H+
Compartment: cytosol
Enzyme or catalyst: CDO (CDO1) (EC 1.13.11.20)
Next: step 2

2. 3-sulfinoalanine + 2-oxoglutarate → L-glutamate + 3-sulfinyl-pyruvate
Equation: 3-sulfinoalanine + 2-oxoglutarate -> glt + 3-sulfinyl-pyruvate
Compartment: cytosol
Enzyme or catalyst: Aspartate aminotransferase, cytoplasmic (GOT1) (EC 2.6.1.-)
Where:
  3-sulfinyl-pyruvate = 3-sulfinylpyruvic acid
Evidence (PubMed): 2241899
Next: step 3

3. 3-sulfinyl-pyruvate + H2O → sulfite + pyruvate + H+
Equation: H2O + 3-sulfinyl-pyruvate -> sulfite + H+ + pyruvate
Compartment: cytosol

Participating genes (2): CDO1, GOT1